Signaling pathways for estrogen production and action
Aromatase, breast cancer and obesity: a complex interaction. Serdar E. Bulun, et al. Trends Endocrinol Metab. ;23(2):83-89. PMC3428377, F3

Signaling pathways for estrogen production and action. PGE2 that originates from malignant epithelial cells or adipose fibroblasts activates specific signaling mechanisms to induce aromatase expression in adipose fibroblasts. The best characterized and most potent components of the PGE2-dependent signaling pathway in the adipose fibroblast are PKA/PKC and p38/JNK. Some of the key transcription factors downstream of this pathway include C/EBPβ, JunD and JunB, and LRH-1 which bind to the tumorigenic aromatase promoter region I.3/II (see text). The key cis-regulatory elements, C/EBPβ-S and CRE and the promoters II and I.3, cluster within a sequence of less than 300 bp. LRH-1 binds to a nuclear receptor half-site located more proximal to promoter II (PII). It is very likely that these key elements regulate the activity of both promoters coordinately. The details of this complex regulation are not well understood. Estrogen produced as a consequence of aromatase activity acts on estrogen receptor-α (ERα) in neighboring epithelial cells to enhance carcinogenesis by transactivating specific genes. PKA, protein kinase A; PKC, protein kinase C; C/EBP, CCAAT/enhancer binding protein; C/EBPβ-S, C/EBPβ site; CRE, cAMP response element; PR, progesterone receptor, Wnt, wingless-type MMTV integration-site family; ADORA, adenosine A1 receptor.

Candidate Homo sapiens genes, from OCR of the figure and alias matching: JUND, JUN, PI3, WNT11, ADORA1
Candidate Mus musculus genes, from OCR of the figure and alias matching: Jund, Jun, Wnt11, Adora1, pr
